STT4, 1-phosphatidylinositol 4-kinase STT4 (Saccharomyces cerevisiae S288c)

Lipid-related gene in the LIPID MAPS Proteome Database (LMP007062). Gene ID 851014. UniProt P37297.

Synonyms: -
EC Number: 2.7.1.67;
Catalytic Activity: ATP + 1-phosphatidyl-1D-myo-inositol = ADP + 1-phosphatidyl-1D-myo-inositol 4-phosphate.
Function: Acts on phosphatidylinositol (PI) in the first committed step in the production of the second messenger inositol 1,4,5,- trisphosphate. STT4 functions in PKC1 protein kinase pathway.
Similarity: Belongs to the PI3/PI4-kinase family. Type III PI4K subfamily
Similarity: Belongs to the PI3/PI4-kinase family. Type III PI4K subfamily. {ECO:0000305}.
Similarity: Contains 1 PI3K/PI4K domain. {ECO:0000255 PROSITE- ProRule:PRU00269}.
Similarity: Contains 1 PIK helical domain. {ECO:0000255 PROSITE- ProRule:PRU00878}.
KEGG pathways: Inositol phosphate metabolism; Metabolic pathways; Phosphatidylinositol signaling system
BioCyc pathways: D-myo-inositol (1,4,5)-trisphosphate biosynthesis; phosphatidylinositol phosphate biosynthesis
Reactome pathways: Metabolism; Metabolism of lipids and lipoproteins; Phospholipid metabolism; PI Metabolism; Synthesis of PIPs at the ER membrane; Synthesis of PIPs at the Golgi membrane
GO function: 1-phosphatidylinositol 4-kinase activity (IDA); ATP binding (IEA)
GO process: phosphatidylinositol-mediated signaling (IEA); phosphatidylinositol phosphorylation (IDA)
GO component: plasma membrane (IDA)
Domains: Armadillo-type fold; Phosphatidylinositol 3-/4-kinase, catalytic domain; Phosphatidylinositol 3/4-kinase, conserved site; Phosphatidylinositol Kinase; Phosphoinositide 3-kinase, accessory (PIK) domain; Protein kinase-like domain